Pathway figure: Roles of the autocrine angiotensin system in ER stress-induced apoptosis of alveolar epithelial cells
Paper: Abrogation of ER stress-induced apoptosis of alveolar epithelial cells by angiotensin 1–7. Bruce D. Uhal, et al. Am J Physiol Lung Cell Mol Physiol. 2013 Jul 1;305(1):L33-L41. PMC3726942, F10
Automatic matches of the figure's words to Homo sapiens gene names (unchecked): NLRP1, ACE2, AGT, ATR

Caption: Roles of the autocrine angiotensin system in ER stress-induced apoptosis of alveolar epithelial cells. Induction of ER stress activates cathepsin D (CAT-D), one of the enzymes capable of producing ANGII by cleaving angiotensinogen (AGT) synthesized by either AECs or underlying myofibroblasts (). ER stress also decreases ACE-2, the primary pathway for ANGII degradation that normally generates the antiapoptotic heptapeptide ANG1–7. ER stress-induced apoptosis of AECs in response to either proteasome inhibition (MG132) or the SP-C BRICHOS domain mutant G100S () can be prevented by either ANG receptor blockade (saralasin) or by administration of ANG1–7. Activation of the ANG1–7 receptor mas reduces ANGII receptor-mediated JNK phosphorylation by unknown mechanisms (??) that are currently under investigation.
